lipid IVA biosynthesis (generic)

Organisms with evidence: not recorded in this copy
Source: MetaCyc

Identifier: PWY-8283
Synonyms: lipid-A-precursor biosynthesis (generic)
Pathway class: Lipid IVA Biosynthesis
Linked pathways: a lipid IVA -> Kdo transfer to lipid IVA (generic); UDP-N-acetyl-α-D-glucosamine -> UDP-N-acetyl-D-glucosamine biosynthesis I; a (3R)-3-hydroxytetradecanoyl-[acp] -> palmitate biosynthesis II (type II fatty acid synthase)
Expected taxonomic range: Dictyoglomi; Nitrospinota/Tectimicrobiota group; Thermodesulfobacteria; Chrysiogenetes; Cyanobacteriota; Halanaerobiales; Negativicutes; Elusimicrobia; Synergistetes; Fusobacteria; Acidobacteria; PVC group; Spirochaetes; FCB group; Aquificae; Nitrospirae; Pseudomonadota; Bacteria

Steps:
1. UDP-N-acetyl-α-D-glucosamine + a (3R)-3-hydroxyacyl-[acyl-carrier protein] => UDP-3-O-[(3R)-3-hydroxyacyl]-N-acetyl-α-D-glucosamine + a soluble [acyl-carrier protein] (EC 2.3.1.129; RXN-22480)
   no enzyme is linked to this step in the database
2. UDP-3-O-[(3R)-3-hydroxyacyl]-N-acetyl-α-D-glucosamine + H2O => UDP-3-O-[(3R)-3-hydroxyacyl]-α-D-glucosamine + acetate (EC 3.5.1.108; RXN-22481)
   no enzyme is linked to this step in the database
3. a (3R)-3-hydroxyacyl-[acyl-carrier protein] + UDP-3-O-[(3R)-3-hydroxyacyl]-α-D-glucosamine => UDP-2-N,3-O-bis[(3R)-3-hydroxyacyl]-α-D-glucosamine + a soluble [acyl-carrier protein] + H+ (EC 2.3.1.191; RXN-22482)
   no enzyme is linked to this step in the database
4. UDP-2-N,3-O-bis[(3R)-3-hydroxyacyl]-α-D-glucosamine + H2O => a lipid X + UMP + 2 H+ (EC 3.6.1.54; RXN-22483)
   no enzyme is linked to this step in the database
5. a lipid X + UDP-2-N,3-O-bis[(3R)-3-hydroxyacyl]-α-D-glucosamine => a lipid A disaccharide + UDP + H+ (EC 2.4.1.182; RXN-22484)
   no enzyme is linked to this step in the database
6. a lipid A disaccharide + ATP => a lipid IVA + ADP + H+ (EC 2.7.1.130; RXN-22485)
   no enzyme is linked to this step in the database
